Axdnd1 mouse PMID:38997255
Organism: Mus musculus
Type: Gene Ontology causal activity model
Gene products: Axdnd1

Activities in causal order:
1. activity of Axdnd1 [mutant phenotype: PMID 38997255]
   is causally upstream of or within spermatogenesis [mutant phenotype: PMID 38997255]

2. activity of Axdnd1 [mutant phenotype: PMID 38997255]
   is causally upstream of or within single fertilization [mutant phenotype: PMID 38997255]

3. activity of Axdnd1 [mutant phenotype: PMID 38997255]
   is causally upstream of or within male gonad development [mutant phenotype: PMID 38997255]

4. activity of Axdnd1 [mutant phenotype: PMID 38997255]
   is causally upstream of or within seminiferous tubule development [mutant phenotype: PMID 38997255]

5. activity of Axdnd1 [mutant phenotype: PMID 38997255]
   is causally upstream of or within spermatogonial cell division [mutant phenotype: PMID 38997255]

6. activity of Axdnd1 [mutant phenotype: PMID 38997255]
   is causally upstream of or within establishment of Sertoli cell barrier [mutant phenotype: PMID 38997255]

7. activity of Axdnd1 [mutant phenotype: PMID 38997255]
   is causally upstream of or within leukocyte migration [mutant phenotype: PMID 38997255]

8. activity of Axdnd1 [mutant phenotype: PMID 38997255]
   is causally upstream of or within axoneme assembly [mutant phenotype: PMID 38997255]

9. activity of Axdnd1 [mutant phenotype: PMID 38997255]
   is causally upstream of or within step 10 (vesicle budding from membrane) [mutant phenotype: PMID 38997255]

10. vesicle budding from membrane
   occurs in: sperm [PMID 38997255]

11. activity of Axdnd1 [mutant phenotype: PMID 38997255]
   is causally upstream of or within step 12 (microtubule cytoskeleton organization) [mutant phenotype: PMID 38997255]

12. microtubule cytoskeleton organization
   occurs in: axoneme [PMID 38997255]

13. activity of Axdnd1 [mutant phenotype: PMID 38997255]
   is causally upstream of or within step 14 (spermatogenesis) [mutant phenotype: PMID 38997255]

14. spermatogenesis
   occurs in: sperm flagellum [PMID 38997255]